CHST15 (Homo sapiens): relations recorded in HumanCyc
The pairs below are inferred automatically from reactions and complexes. Any citations are for those, not for the pair itself.

CHST15 catalyses a step that follows the step catalysed by PAPSS1 [PMID 9668121, 11572857]; PAPSS2 [PMID 9668121, 11572857].
CHST15 catalyses a step that precedes the step catalysed by BPNT1 [PMID 10224133, 11572857]; BPNT2 [PMID 11572857, 12874280, 21549350, 23479625].
CHST15 controls consumption of 3'-phosphonato-5'-adenylyl sulfate(4-) [PMID 11572857, 12874280]; chondroitin 4'-sulfate [PMID 11572857].
CHST15 controls production of adenosine 3',5'-bismonophosphate(4-) [PMID 11572857, 12874280].